Disease: X-linked creatine deficiency syndrome
KEGG disease H02196
Category: Inherited metabolic disorder

Creatine deficiency syndromes are inborn errors of metabolism resulting in a progressive encephalopathy with early onset mental retardation, extrapyramidal features, and drug resistant epilepsy. X-linked creatine deficiency syndrome is caused by mutations in SLC6A8 gene that encodes creatine transporter.

[Genes]
* SLC6A8 (solute carrier family 6 member 8)

[Parent group]
* X-linked syndromic intellectual developmental disorder
* Cerebral creatine deficiency syndrome

[Classification]
* Human diseases in ICD-11 classification > 05 Endocrine, nutritional or metabolic diseases > Metabolic disorders > Inborn errors of metabolism > 5C53  Inborn errors of energy metabolism

[Cross-references]
* ICD-11: 5C53.4
* MeSH: C535598
* OMIM: 300352

[References]
* Battini R et al. Mental retardation and verbal dyspraxia in a new patient with de novo creatine transporter (SLC6A8) mutation. Am J Med Genet A 143A:1771-4 (2007) doi:10.1002/ajmg.a.31827
* Bizzi A et al. X-linked creatine deficiency syndrome: a novel mutation in creatine transporter gene SLC6A8. Ann Neurol 52:227-31 (2002) doi:10.1002/ana.10246
